A KEGG ortholog group

Reactions catalysed
- (6E)-8-Methylnon-6-enoyl-CoA + Vanillylamine <=> Capsaicin + CoA (R12626)

Pathways
- Biosynthesis of various alkaloids (map00996)
- Metabolic pathways (map01100)
- Biosynthesis of secondary metabolites (map01110)

Functional classification
- Enzymes > 2. Transferases > 2.3  Acyltransferases > 2.3.2  Aminoacyltransferases > 2.3.2.35  this ortholog

The ortholog described above: capsaicin synthase
KEGG ortholog K24277
Symbol: CS
EC: 2.3.2.35

References
- Stewart C Jr et al. The Pun1 gene for pungency in pepper encodes a putative acyltransferase. Plant J 42:675-88 (2005) PMID:15918882
